MNXR201354: reaction in the MetaNetX namespace

Reaction: reduced [NADPH--hemoprotein reductase] + 6alpha-hydroxytyphasterol + O2 = oxidized [NADPH--hemoprotein reductase] + typhasterol + 2 H2O
Not balanced or not checked.

The same reaction in each source database:
- Rhea 69943: 6alpha-hydroxytyphasterol + reduced [NADPH--hemoprotein reductase] + O2 = typhasterol + oxidized [NADPH--hemoprotein reductase] + 2 H2O + H(+)
